coagulation factor XII
Class: enzyme
Family: S1: Chymotrypsin
Genes: human F12; mouse F12; rat F12

Ligands:
1. Approved drug: garadacimab (antibody, binding; pKd 9.8; human)
2. anti-FXII nanobody N4-38 (antibody, binding; pKd 8.5; human)
3. methyl 5-[(4-tert-butylbenzoyl)amino]-2H-1,2,4-triazole-3-carboxylate (inhibitor, inhibition; pIC50 8.0; human)